Leptin-induced signaling pathway
Cross-Talk between Inflammatory Mediators and the Epithelial Mesenchymal Transition Process in the Development of Thyroid Carcinoma. Giovanna Revilla, et al. Int J Mol Sci. 2019 May;20(10):2466. PMC6566886, F3

Schematic representation of leptin-induced signaling pathway. Leptin, cholesterol and low-density lipoprotein (LDL) particles interact with their respective receptors, which trigger a cascade of signaling events promoting EMT process.

Text mining of the figure suggests these Homo sapiens genes: IRS1, JAK2, GSK3B, GRB2, STAT3, ZEB1, MT-CO2, MTA1, CAT, EXOG, CCND1, AIP
